Carm1 (MGI:MGI:1913208)
GO-CAM causal activity model. Organism: Mus musculus.

Annotated activities:
- Carm1 has histone methyltransferase activity [direct assay: PMID 10381882]
- Carm1 acts causally upstream of or within estrogen receptor signaling pathway [genetic interaction: PMID 12756295]
- Carm1 acts causally upstream of or within endochondral bone morphogenesis [mutant phenotype: PMID 19725955]
- Carm1 acts causally upstream of or within negative regulation of protein binding [direct assay: PMID 19725955]
- Carm1 acts causally upstream of or within positive regulation of canonical NF-kappaB signal transduction [mutant phenotype: PMID 15616592]
- Carm1 acts causally upstream of or within regulation of DNA-templated transcription [direct assay: PMID 10381882]
- Carm1 acts causally upstream of or within positive regulation of cell population proliferation [mutant phenotype: PMID 19725955]
- Carm1 acts causally upstream of or within positive regulation of transcription by RNA polymerase II [genetic interaction: PMID 15616592]
- Carm1 acts causally upstream of or within protein methylation (occurs in fibroblast; input Pabpc1) [mutant phenotype: PMID 12756295]
- Carm1 acts causally upstream of or within protein methylation (occurs in fibroblast; input Crebbp) [mutant phenotype: PMID 12756295]
- Carm1 acts causally upstream of or within protein localization to chromatin [mutant phenotype: PMID 15616592]
- Carm1 acts causally upstream of or within regulation of growth plate cartilage chondrocyte proliferation [mutant phenotype: PMID 19725955]
- Carm1 has protein binding; input Sox9 [physical interaction: PMID 19725955]
- Carm1 has protein binding; input Ncoa2 [physical interaction: PMID 10381882]
- Carm1 has protein binding; input Rela [physical interaction: PMID 15616592]
- Carm1 has protein binding; input Prdm14 [physical interaction: PMID 24183668]
- Carm1 has protein methyltransferase activity [direct assay: PMID 10381882]
- Carm1 has protein methyltransferase activity; input Sox9 [direct assay: PMID 19725955]
- Carm1 has protein-arginine N-methyltransferase activity [sequence orthology: PMID 18495660]
- Carm1 has transcription coactivator activity [mutant phenotype: PMID 15616592]
Other statements:
- Carm1 (part of RNA polymerase II transcription regulator complex) [direct assay: PMID 22977234]
- Carm1 (part of protein-containing complex) [direct assay: PMID 15616592]